MNXR133190: reaction in the MetaNetX namespace

Reaction: (2E)-geranyl diphosphate (MNXM100) + (R)-lavandulyl diphosphate (MNXM5198) + chrysanthemyl diphosphate (MNXM735086) = 2 dimethylallyl diphosphate (MNXM132) + isopentenyl diphosphate (MNXM83)
Not balanced or not checked.
Compounds:
- (2E)-geranyl diphosphate (MNXM100; chebi:58057), C10H17O7P2, charge -3, SMILES CC(C)=CCC/C(C)=C/COP(=O)([O-])OP(=O)([O-])[O-]
- (R)-lavandulyl diphosphate (MNXM5198; chebi:143949), C10H17O7P2, charge -3, SMILES C=C(C)[C@@H](CC=C(C)C)COP(=O)([O-])OP(=O)([O-])[O-]
- chrysanthemyl diphosphate (MNXM735086; chebi:50272), C10H20O7P2, charge 0, SMILES CC(C)=CC1C(COP(=O)(O)OP(=O)(O)O)C1(C)C
- dimethylallyl diphosphate (MNXM132; chebi:57623), C5H9O7P2, charge -3, SMILES CC(C)=CCOP(=O)([O-])OP(=O)([O-])[O-]
- isopentenyl diphosphate (MNXM83; chebi:128769), C5H9O7P2, charge -3, SMILES C=C(C)CCOP(=O)([O-])OP(=O)([O-])[O-]
EC numbers: 2.5.1

The same reaction in each source database:
- SABIO-RK 7101: 2 Dimethylallyl diphosphate + Isopentenyl diphosphate = Geranyl diphosphate + Chrysanthemyl diphosphate + Lavandulyl diphosphate
